Organism: Rattus norvegicus
Source: PhosphoSitePlus regulatory sites

Modified sites with a known effect (1):
- S199 phosphorylation: ILTERGYsFTTTAER | domain Actin | function: intracellular localization | process: cytoskeletal reorganization | PMID 31566433

Protein: Actb (actin, beta)
Protein type: Cytoskeletal; Motility/polarity/chemotaxis
UniProt: P60711
